Caption: Red text represents up-regulated genes or molecules measured in this study in sickle cell patients. CO indicates carbon monoxide; cGMP, cyclic guanosine monophosphate; p38MAPK, p38 mitogen-activated protein kinase; p21, a cyclin-dependent kinase inhibitor.
Paper: Blood mononuclear cell gene expression profiles characterize the oxidant, hemolytic, and inflammatory stress of sickle cell disease. Maria L. Jison, et al. Blood. ;104(1):270-280. PMC5560446, F4
Pathway figure: Blood mononuclear cell gene expression profiles characterize the oxidant, hemolytic, and inflammatory stress of sickle cell disease
